# AT5G61590 regulon

Organism: Arabidopsis thaliana
Source: AGRIS AtRegNet

Targets (2):
- VND7 (AT1G71930), vascular related NAC-domain protein 7: direct, Taylor-Teeples et al. 2014, PMID 25533953
- IRX6 (AT5G15630), COBRA-like extracellular glycosyl-phosphatidyl inositol-anchored protein family: direct, Taylor-Teeples et al. 2014, PMID 25533953

Regulator gene: Integrase-type DNA-binding superfamily protein
